SR 48692
Mus musculus, Comparative Toxicogenomics Database, MeSH C079087

SR 48692 results in decreased expression of protein:
- Fshb, Lep, Lhb (PMID 37952698)

SR 48692 results in decreased activity of protein:
- Cat, Gsr (PMID 37952698)

Interactions in context:
- SR 48692 affects the reaction [Dietary Fats results in decreased activity of CAT protein] (PMID 37952698)
- SR 48692 inhibits the reaction [Amphetamine results in increased expression of FOS protein] (PMID 17276509)
- SR 48692 affects the reaction [Dietary Fats results in decreased expression of FSHB protein] (PMID 37952698)
- SR 48692 affects the reaction [Dietary Fats results in decreased activity of GSR protein] (PMID 37952698)
- SR 48692 affects the reaction [Dietary Fats results in increased expression of LEP protein] (PMID 37952698)
- SR 48692 affects the reaction [Dietary Fats results in decreased expression of LHB protein] (PMID 37952698)

Effects on cell and tissue processes:
- SR 48692 affects cholesterol metabolic process, in Plasma (PMID 37952698)
- [SR 48692 affects cholesterol metabolic process] which results in decreased abundance of Cholesterol, in Plasma (PMID 37952698)
- [SR 48692 affects cholesterol metabolic process] which results in decreased abundance of Cholesterol, HDL, in Plasma (PMID 37952698)
- SR 48692 affects the reaction [[Dietary Fats affects cholesterol metabolic process] which results in increased abundance of Cholesterol], in Plasma (PMID 37952698)
- SR 48692 affects the reaction [[Dietary Fats affects cholesterol metabolic process] which results in increased abundance of Cholesterol, LDL], in Plasma (PMID 37952698)
- SR 48692 inhibits the reaction [[Dietary Fats affects cholesterol metabolic process] which results in decreased abundance of Cholesterol, HDL], in Plasma (PMID 37952698)
- SR 48692 inhibits the reaction [Dietary Fats affects feeding behavior] (PMID 37952698)
- SR 48692 affects glutathione metabolic process, in Testis (PMID 37952698)
- [SR 48692 affects glutathione metabolic process] which results in decreased abundance of Glutathione, in Testis (PMID 37952698)
- [SR 48692 affects glutathione metabolic process] which results in increased abundance of Glutathione Disulfide, in Testis (PMID 37952698)
- SR 48692 affects the reaction [[Dietary Fats affects glutathione metabolic process] which results in decreased abundance of Glutathione], in Testis (PMID 37952698)
- SR 48692 affects the reaction [[Dietary Fats affects glutathione metabolic process] which results in increased abundance of Glutathione Disulfide], in Testis (PMID 37952698)
- SR 48692 affects the reaction [[Dietary Fats results in increased lipid oxidation] which results in increased abundance of Malondialdehyde], in Testis (PMID 37952698)
- SR 48692 results in increased lipid oxidation, in Testis (PMID 37952698)
- [SR 48692 results in increased lipid oxidation] which results in increased abundance of Malondialdehyde, in Testis (PMID 37952698)
- SR 48692 affects the reaction [Dietary Fats results in decreased spermatogenesis], in Epididymis, Spermatozoa (PMID 37952698)
- SR 48692 results in decreased spermatogenesis, in Epididymis, Spermatozoa (PMID 37952698)
- SR 48692 affects the reaction [Dietary Fats results in decreased superoxide dismutase activity], in Testis (PMID 37952698)
- SR 48692 results in decreased superoxide dismutase activity, in Testis (PMID 37952698)
- SR 48692 affects testosterone biosynthetic process, in Testis (PMID 37952698)
- [SR 48692 affects testosterone biosynthetic process] which results in decreased abundance of Testosterone, in Testis (PMID 37952698)
- SR 48692 affects the reaction [[Dietary Fats affects testosterone biosynthetic process] which results in decreased abundance of Testosterone], in Testis (PMID 37952698)
- SR 48692 affects the reaction [[Dietary Fats affects triglyceride metabolic process] which results in increased abundance of Triglycerides], in Plasma (PMID 37952698)
